DNA damage response
Organism: Homo sapiens. WikiPathways WP707.
Classified as: p53 signaling pathway; DNA damage response pathway; stress response pathway

This is the first pathway out of two pathways which deals with DNA damage response. It has two central gene products (ATM and ATR) which are connected to the sources of DNA damage (in blue). The two central genes can be divides furthermore into their most important genes. In the ATM pathway are the most important genes TP53 and CHEK2 and on the other hand in the ATR pathway is this CHEK1. 
If it is not mentioned different, the processes take place in the cell cytoplasm.
The goal of this first pathway is to give an overview of the most important gene products, processes and changes in the cell condition through the DNA damage response pathway and at the same time to keep it clearly arranged.

Proteins on this pathway have targeted assays available via the CPTAC Assay Portal.

How the pathway is wired (the order is not curated; it follows the arrows of the diagram):
1. Specialized: Somatic hypermutaion V(D)J recombination Class switching leads to Double-strand breaks (PMID 15668327)
2. Double-strand breaks leads to Bulky DNA lesion
3. Double-strand breaks leads to Chromatin alteration
4. Double-strand breaks leads to ATR
5. Bulky DNA lesion leads to Blocked replication (PMID 15343279)
6. Bulky DNA lesion leads to Blocked transcription (PMID 15343279)
7. Blocked replication leads to ATR (PMID 15343279)
8. ATR leads to H2AFX (H2AX)
9. ATR leads to BRCA1
10. ATR leads to CHEK1
11. H2AFX (H2AX) leads to DNA repair (dashed line)
12. BRCA1 leads to DNA repair (dashed line)
13. CHEK1 inhibits TLK1:TLK2 complex
14. CHEK1 leads to ABL1 (PMID 18004398, 17568790, 16805667, 17943134, 15688066, 17128209, 17380161, 17768402)
15. CHEK1 inhibits CDC25A (PMID 17568790, 16921403, 15339658, 17060944, 15545627)
16. CHEK1 inhibits CDC25C
17. TLK1:TLK2 complex leads to Chromatin remodeling (dashed line)
18. ABL1 leads to RAD52 (PMID 18004398, 17568790, 16805667, 17943134, 15688066, 17128209, 17380161, 17768402)
19. ABL1 leads to RAD51 (PMID 18004398, 17568790, 16805667, 17943134, 15688066, 17128209, 17380161, 17768402)
20. RAD52 leads to DNA repair (PMID 18004398, 17568790, 16805667, 17943134, 15688066, 17128209, 17380161, 17768402)
21. RAD51 leads to DNA repair (PMID 18004398, 17568790, 16805667, 17943134, 15688066, 17128209, 17380161, 17768402)
22. CDC25A leads to CDK6:CCND3:CCND1:CDK5:CDK4:CCND2 complex
23. CDK6:CCND3:CCND1:CDK5:CDK4:CCND2 complex inhibits CDK2:CCNE1:CCNE2 complex
24. CDC25C leads to G2/M checkpoint (dashed line)
25. Blocked transcription leads to ATR (PMID 15343279)
26. Chromatin alteration leads to ATM
27. ATM <-> MRE11:RAD50:NBN complex
28. ATM leads to H2AFX (H2AX)
29. ATM leads to BRCA1
30. ATM leads to CHEK2 (PMID 14993903)
31. ATM leads to TP53 (PMID 14993903)
32. ATM leads to FANCD2
33. ATM leads to CREB (CREB1)
34. ATM leads to SMC1A
35. CHEK2 leads to PML
36. CHEK2 leads to CDC25A (inhibited by c-Myc; PMID 19111245)
37. CHEK2 inhibits CDC25C
38. CHEK2 leads to E2F1
39. E2F1 leads to [G1/S transition] (PMID 19111245)
40. [G1/S transition] leads to Cell-cycle progression (dashed line; PMID 19111245)
41. TP53 leads to TP53AIP1:PMAIP1:BBC3:BAX complex
42. TP53 leads to FAS:PIDD (PIDD1):TNFRSF10B complex
43. TP53 leads to DDB2:SESN1:RRM2B:GADD45G:GADD45B:GADD45A complex
44. TP53 inhibits AKT1
45. TP53 leads to SFN
46. TP53 leads to [DNA damage ATM dependent] (dashed line)
47. TP53 leads to CDKN1A
48. TP53 inhibits CCNB1:CCNB3:CCNB2 complex
49. TP53 leads to GADD45A:GADD45B:GADD45G complex
50. TP53 inhibits CDC2 (CDK1)
51. TP53AIP1:PMAIP1:BBC3:BAX complex leads to CYCS (PMID 15719025)
52. CYCS leads to CASP9 (PMID 15719025, 14634621)
53. CASP9 leads to CASP3 (PMID 15719025, 14634621)
54. CASP3 leads to [Apoptosis] (dashed line; PMID 15719025, 14634621)
55. FAS:PIDD (PIDD1):TNFRSF10B complex leads to CASP8 (PMID 15719025)
56. CASP8 leads to BID (PMID 15719025, 14634621)
57. CASP8 leads to CASP3 (PMID 15719025)
58. BID leads to CYCS (PMID 14634621)
59. DDB2:SESN1:RRM2B:GADD45G:GADD45B:GADD45A complex leads to [DNA repair and damage prevention] (dashed line)
60. SFN inhibits G2/M transition (PMID 19111245)
61. G2/M transition leads to Cell-cycle progression (dashed line; PMID 19111245)
62. CDKN1A inhibits CDC2 (CDK1)
63. CDKN1A inhibits CDK2:CCNE1:CCNE2 complex
64. CDC2 (CDK1) inhibits G2/M checkpoint (dashed line)
65. CCNB1:CCNB3:CCNB2 complex leads to CDC2 (CDK1)
66. GADD45A:GADD45B:GADD45G complex inhibits CDC2 (CDK1)
67. FANCD2 inhibits [Cell cycle] (dashed line)
68. CREB (CREB1) leads to [Cell survival] (dashed line)
69. SMC1A inhibits [Cell cycle] (dashed line)
70. Endogenous: Collapsed replication forks Single stranded DNA replication breaks Free radicals (ROS) leads to Double-strand breaks (PMID 15668327)
71. Exogenous: Cigarette smoke Caffeine Radiation (UV) Clastogenes Genotoxic drugs (Hypoxia) leads to DNA adduct
72. Exogenous: Cigarette smoke Caffeine Radiation (UV) Clastogenes Genotoxic drugs (Hypoxia) leads to Double-strand breaks (PMID 15668327)
73. DNA adduct leads to Double-strand breaks
74. APAF1 leads to CASP9 (PMID 15719025, 14634621)
75. Replication stress leads to ATR (promoted by RPA2, ATRIP)
76. Alkylating agents leads to ATM
77. Alkylating agents leads to ATR
78. 7-hydroxystaurosporine inhibits CHEK1
79. Caffeine inhibits ATM (PMID 18004398, 17568790, 16805667, 17943134, 15688066, 17128209, 17380161, 17768402)
80. Caffeine inhibits ATR (PMID 18004398, 17568790, 16805667, 17943134, 15688066, 17128209, 17380161, 17768402)
81. MDM2 inhibits TP53 (PMID 14730303)
82. ROS leads to TP53
83. 9-1-1 complex (HUS1 (HUS1B):RAD1:RAD9A complex) leads to CHEK1
84. ROS inhibits Estradiol (PMID 19111245)
85. Estradiol leads to CDKN1B
86. Estradiol leads to c-Myc (PMID 19111245)
87. Estradiol leads to CDK6:CCND3:CCND1:CDK5:CDK4:CCND2 complex (PMID 19111245)
88. CDKN1B leads to SFN (PMID 19111245)
89. PRKDC inhibits CHEK2
90. RAD17:RFC (RFC1) complex leads to CHEK1
91. RB1:E2F1 complex leads to E2F1 (promoted by CDK2:CCNE1:CCNE2 complex; PMID 19111245)
92. RB1:E2F1 complex leads to [Senescence] (dashed line)
93. RB1:E2F1 complex leads to RB1 (PMID 19111245)

Members (69): RB1, AKT1, CDC25C, CASP8, HUS1B, CCNB1, MRE11, CHEK1, ATR, CDKN1A, RAD52, MYC, CASP3, MDM2, CDK6, DDB2, PML, CCND3, BID, TP53AIP1, H2AX, RAD1, FANCD2, GADD45A, FAS, PIDD1, CCND1, RAD9A, CYCS, CDK1, GADD45B, CDK5, PMAIP1, CCNB3, SESN1, RAD51, RRM2B, CDKN1B, CDK2, GADD45G, SFN, ATRIP, BBC3, RPA2, RAD50, TP53, TLK1, CDK4, CCNE1, TNFRSF10B, BAX, RAD17, BRCA1, CHEK2, SMC1A, CREB1, ABL1, E2F1, PRKDC, APAF1, CASP9, CCNB2, TLK2, CDC25A, NBN, CCNE2, CCND2, ATM, RFC1

Compounds: Caffeine (Chemspider 2424), 7-hydroxystaurosporine (Chemspider 65225), Estradiol (CHEBI:16469), Alkylating agents (CHEBI:22333)

Linked pathways: Cell survival; DNA repair and damage prevention; DNA damage ATM dependent; G1/S transition; Cell cycle; Senescence; Apoptosis
Diagram labels: Legend; Change in cell condition; Mitochondrion; DNA damage source
Literature for components:
- AKT1: PMID 28339062
References:
- Löbrich M et al. (2007) The impact of a negligent G2/M checkpoint on genomic instability and cancer induction. Nat Rev Cancer. PMID 17943134
- Wang W (2007) Emergence of a DNA-damage response network consisting of Fanconi anaemia and BRCA proteins. Nat Rev Genet. PMID 17768402
- Boutros R et al. (2007) CDC25 phosphatases in cancer cells: key players? Good targets? Nat Rev Cancer. PMID 17568790
- Cory S et al. (2003) The Bcl-2 family: roles in cell survival and oncogenesis. Oncogene. PMID 14634621
- Sengupta S et al. (2005) p53: traffic cop at the crossroads of DNA repair and recombination. Nat Rev Mol Cell Biol. PMID 15688066
- Harrison JC et al. (2006) Surviving the breakup: the DNA damage checkpoint. Annu Rev Genet. PMID 16805667
- Toledo F et al. (2006) Regulating the p53 pathway: in vitro hypotheses, in vivo veritas. Nat Rev Cancer. PMID 17128209
- Vousden KH et al. (2007) p53 in health and disease. Nat Rev Mol Cell Biol. PMID 17380161
- Strasser A (2005) The role of BH3-only proteins in the immune system. Nat Rev Immunol. PMID 15719025
- Pagano M et al. (2004) Wagging the dogma; tissue-specific cell cycle control in the mouse embryo. Cell. PMID 15339658
- Reshmi SC et al. (2005) Chromosomal instability in oral cancer cells. J Dent Res. PMID 15668327
- Gil J et al. (2006) Regulation of the INK4b-ARF-INK4a tumour suppressor locus: all for one or one for all. Nat Rev Mol Cell Biol. PMID 16921403
- Antoni L et al. (2007) CHK2 kinase: cancer susceptibility and cancer therapy - two sides of the same coin? Nat Rev Cancer. PMID 18004398
- Sparmann A et al. (2006) Polycomb silencers control cell fate, development and cancer. Nat Rev Cancer. PMID 17060944
- Zhou BB et al. (2004) Targeting the checkpoint kinases: chemosensitization versus chemoprotection. Nat Rev Cancer. PMID 14993903
- Chargari C et al. (2009) Concurrent hormone and radiation therapy in patients with breast cancer: what is the rationale? Lancet Oncol. PMID 19111245
- Sherr CJ et al. (2004) Living with or without cyclins and cyclin-dependent kinases. Genes Dev. PMID 15545627
- Lahav G et al. (2004) Dynamics of the p53-Mdm2 feedback loop in individual cells. Nat Genet. PMID 14730303
- Ljungman M et al. (2004) Transcription - guarding the genome by sensing DNA damage. Nat Rev Cancer. PMID 15343279
- Gong H et al. (2017) p53/microRNA-374b/AKT1 regulates colorectal cancer cell apoptosis in response to DNA damage DOI: 10.3892/ijo.2017.3922. PMID 28339062